RHEA:65076: dauca-4,7-diene + 3 reduced [NADPH--hemoprotein reductase] + 3 O2 = asperaculane D + 3 oxidized [NADPH--hemoprotein reductase] + 4 H2O + 4 H(+)

Left side:
- dauca-4,7-diene: CHEBI:155906; formula C15H24, charge 0; SMILES CC1=CC[C@@H]2C(=C(C)C)CC[C@@]2(C)CC1
- 3 x reduced [NADPH--hemoprotein reductase]: GENERIC:11964; reactive part FMNH2 (CHEBI:57618)
- 3 x O2 [dioxygen]: CHEBI:15379; formula O2, charge 0; SMILES O=O
Right side:
- asperaculane D [asperaculane D(1−)]: CHEBI:155907; formula C15H21O2, charge -1; SMILES CC1=CC[C@@H]2/C(=C(\C)C(=O)[O-])CC[C@@]2(C)CC1
- 3 x oxidized [NADPH--hemoprotein reductase]: GENERIC:11965; reactive part FMN (CHEBI:58210)
- 4 x H2O [water]: CHEBI:15377; formula H2O, charge 0; SMILES O
- 4 x H(+) [hydron]: CHEBI:15378; formula H, charge 1; SMILES [H+]
Reaction SMILES (left to right): [H][C@]12CC=C(C)CC[C@]1(C)CCC2=C(C)C.CC1=C(C)C=C2C(=C1)NC1=C(NC(=O)NC1=O)N2C[C@H](O)[C@H](O)[C@H](O)COP(=O)([O-])[O-].CC1=C(C)C=C2C(=C1)NC1=C(NC(=O)NC1=O)N2C[C@H](O)[C@H](O)[C@H](O)COP(=O)([O-])[O-].CC1=C(C)C=C2C(=C1)NC1=C(NC(=O)NC1=O)N2C[C@H](O)[C@H](O)[C@H](O)COP(=O)([O-])[O-].O=O.O=O.O=O>>[H][C@]12CC=C(C)CC[C@]1(C)CC/C2=C(/C)C(=O)[O-].CC1=C(C)C=C2C(=C1)/N=C1/C(=O)[N-]C(=O)N=C1N2C[C@H](O)[C@H](O)[C@H](O)COP(=O)([O-])[O-].CC1=C(C)C=C2C(=C1)/N=C1/C(=O)[N-]C(=O)N=C1N2C[C@H](O)[C@H](O)[C@H](O)COP(=O)([O-])[O-].CC1=C(C)C=C2C(=C1)/N=C1/C(=O)[N-]C(=O)N=C1N2C[C@H](O)[C@H](O)[C@H](O)COP(=O)([O-])[O-].[H]O[H].[H]O[H].[H]O[H].[H]O[H].[H+].[H+].[H+].[H+]
Status: approved, chemically balanced.

Enzymes curated in Swiss-Prot (1 proteins, 1 organisms):
- Aspergillus aculeatus (strain ATCC 16872 / CBS 172.66 / WB 5094): aneF, Cytochrome P450 monooxygenase aneF (A0A1L9WVI3; physiological direction left-to-right; experimental; PMID:31618514)

Literature: PMID:31618514
